Bone morphogenic protein signaling and regulation
Homo sapiens pathway, WikiPathways WP1425
Classified as: Bone morphogenetic proteins signaling pathway

"BMP signals are mediated by type I and II BMP receptors and their downstream molecules Smad1, 5 and 8. Phosphorylated Smad1, 5 and 8 proteins form a complex with Smad4 and then are translocated into the nucleus where they interact with other transcription factors, such as Runx2 in osteoblasts." Chen 2004.

Proteins on this pathway have targeted assays available via the CPTAC Assay Portal.

How the pathway is wired:
- NOG -| BMP2
- BMP2 -> BMPR1A
- BMP2 -> BMPR2
- SMAD1 -> SMAD1
- (TOB1, TOB2) -| SMAD1
- SMAD6:SMURF1 complex -> SMAD6:SMURF1 complex
- SMAD6:SMURF1 complex -> SMURF1
- SMAD6:SMURF1 complex -| BMPR1A:SMAD1:BMPR1B complex
- SMURF1 -| SMAD1
- RUNX2:SMAD1 complex drives transcription or translation of Target genes
- SMURF1 -| RUNX2

Members (12): RUNX2, SMAD6, SMURF1, TOB1, SMAD1, BMPR1A, NOG, BMPR2, SMAD4, BMP2, TOB2, BMPR1B

Diagram labels: Cytoplasm; Nucleus; OSE2 binding sites
References:
- Chen D et al. (2004) Bone morphogenetic proteins. Growth Factors. PMID 15621726